MEP1B (Homo sapiens): relations recorded in Comparative Toxicogenomics Database
Gene-to-gene relations here were derived automatically, often by joining two papers through a shared chemical. They need not mean that one gene acts on the other.

MEP1B is affected by 17beta-estradiol [PMID 31614463]; CGP 52608 [PMID 28238834]; O-methyleugenol [PMID 32234424]; benzo[a]pyrene [PMID 22300585, 27901495, 32234424]; levonorgestrel [PMID 19074003]; testosterone undecanoate [PMID 19074003].
MEP1B is in a complex with RORA.